Reaction: all-trans-3,4-didehydrolycopene = torulene
Mass and charge balanced.
Compounds:
- all-trans-3,4-didehydrolycopene (MNXM2500; chebi:62474), C40H54, charge 0, SMILES CC(C)=C/C=C/C(C)=C/C=C/C(C)=C/C=C/C(C)=C/C=C/C=C(C)/C=C/C=C(C)/C=C/C=C(\C)CCC=C(C)C
- torulene (MNXM4117; chebi:9638), C40H54, charge 0, SMILES CC(C)=C/C=C/C(C)=C/C=C/C(C)=C/C=C/C(C)=C/C=C/C=C(C)/C=C/C=C(C)/C=C/C1=C(C)CCCC1(C)C

The same reaction in each source database:
- KEGG: 3,4-Dehydrolycopene <=> Torulene
- MetaCyc: all-trans-3,4-didehydrolycopene => torulene
- ModelSEED: 3,4-Dehydrolycopene = Torulene

Names: lycopene cyclase; torulene synthase; RXN-11976.c; 15-cis-phytoene synthase; lycopene beta-cyclase
EC numbers: 2.5.1; 2.5.1.32 (15-cis-phytoene synthase); 5.5.1.19 (lycopene beta-cyclase)
Source identifiers: KEGG R10508, MetaCyc RXN-11976, ModelSEED rxn22285
MetaNetX MNXR113843
